# L-leucine:tRNA(Leu) ligase (AMP-forming)
KEGG reaction R03657

Equation:
ATP + L-Leucine + tRNA(Leu) <=> AMP + Diphosphate + L-Leucyl-tRNA

Compounds:
* ATP (C00002, C10H16N5O13P3)
* Diphosphate (C00013, H4P2O7)
* AMP (C00020, C10H14N5O7P)
* L-Leucine (C00123, C6H13NO2)
* tRNA(Leu) (C01645)
* L-Leucyl-tRNA (C02047, C21H32N6O11PR(C5H8O6PR)n)

Substrate-product pairs:
* tRNA(Leu) / L-Leucyl-tRNA (RC00055)
* L-Leucine / L-Leucyl-tRNA (RC00523)

Pathways:
* Aminoacyl-tRNA biosynthesis (map00970)

Enzymes:
* leucine---tRNA ligase (EC 6.1.1.4)

Orthologs:
* leucyl-tRNA synthetase (LARS, leuS, K01869): human LARS2, LARS1; budding yeast NAM2, CDC60; Arabidopsis AT1G09620, EMB2369; E. coli leuS

Cross-references:
* RHEA: 11691
